cypermethrin
Labeo rohita, Comparative Toxicogenomics Database, MeSH C017160

Cypermethrin results in decreased activity of protein:
- ACHE (PMID 12524023)
